Ficusin
organism not stated, Comparative Toxicogenomics Database, MeSH D005363

Ficusin results in decreased activity of protein:
- ACHE (PMID 17318785)
- CYP2B6 (PMID 26335194)

Interactions in context:
- CAT protein inhibits the reaction [Ficusin results in decreased activity of CYP2B6 protein] (PMID 26335194)
- Glutathione inhibits the reaction [Ficusin results in decreased activity of CYP2B6 protein] (PMID 26335194)
- Ticlopidine inhibits the reaction [Ficusin results in decreased activity of CYP2B6 protein] (PMID 26335194)
